MNXR200646: reaction in the MetaNetX namespace

Reaction: alpha-D-Kdo-(2->4)-alpha-D-Kdo-(2->6)-lipid A (H. pylori) + H2O = alpha-D-Kdo-(2->4)-alpha-D-Kdo-(2->6)-dephospho-lipid A (H. pylori) + phosphate
Mass and charge balanced.
EC numbers: 3.1.3.M9

The same reaction in each source database:
- MetaCyc RXN2DNV-8: alpha-D-Kdo-(2->4)-alpha-D-Kdo-(2->6)-lipid A (H. pylori) + H2O => alpha-D-Kdo-(2->4)-alpha-D-Kdo-(2->6)-dephospho-lipid A (H. pylori) + phosphate
